Data on one enzyme class from the literature (BRENDA)

Riddle, R.R.; Gibbs, P.R.; Willson, R.C.; Benedik, M.J. Purification and properties of 2-hydroxy-6-oxo-6-(2-aminophenyl)hexa-2,4-dienoic acid hydrolase involved in microbial degradation of carbazole (2003), Protein Expr. Purif., 28, 182-189.
Organisms: Pseudomonas sp., Pseudomonas sp. LD2
Substrates and products: 2-hydroxy-6-oxo-6-(2'-aminophenyl)hexa-2,4-dienoic acid + H2O -> benzoic acid + 2-hydroxypenta-2,4-dienoic acid [Pseudomonas sp., Pseudomonas sp. LD2]
Cofactors: no cofactor requirement [Pseudomonas sp.]
KM: 0.0046 mM for 2-hydroxy-6-oxo-6-(2'-aminophenyl)hexa-2,4-dienoic acid (pH 7.5, 25°C) [Pseudomonas sp.]
kcat: 1300 s-1 for 2-hydroxy-6-oxo-6-(2'-aminophenyl)hexa-2,4-dienoic acid (pH 7.5, 25°C) [Pseudomonas sp.]
Specific activity: 2600 µmol/min/mg (pH 7.5, 25°C) [Pseudomonas sp.]
Variants: S114A (mutation in active-site serine. Approximately 40fold reduction in activity for the His-tagged mutant hydrolase relative to similar lysates of His-tagged native CarC) [Pseudomonas sp.]
Subunits: x * 32231, calculated, x * 33000, SDS-PAGE [Pseudomonas sp.]
Molecular weight: 32231 Da (x * 32231, calculated, x * 33000, SDS-PAGE) [Pseudomonas sp.]; 33000 Da (x * 32231, calculated, x * 33000, SDS-PAGE) [Pseudomonas sp.]
pH optimum: 7 [Pseudomonas sp.]
pH range: 6.5 (no activity) [Pseudomonas sp.]; 9 (about 50% of maximal activity) [Pseudomonas sp.]; 10.5 (no activity) [Pseudomonas sp.]
Temperature optimum: 58 °C [Pseudomonas sp.]
Cloning: expression in Escherichia coli [Pseudomonas sp.]
Purification: recombinant enzyme [Pseudomonas sp.]

Habe, H.; Morii, K.; Fushinobu, S.; Nam, J.W.; Ayabe, Y.; Yoshida, T.; Wakagi, T.; Yamane, H.; Nojiri, H.; Omori, T. Crystal structure of a histidine-tagged serine hydrolase involved in the carbazole degradation (CarC enzyme) (2003), Biochem. Biophys. Res. Commun., 303, 631-639.
Organisms: Janthinobacterium sp. J3, Pseudomonas resinovorans, Pseudomonas resinovorans CA10
Substrates and products: 2-hydroxy-6-oxo-6-phenylhexa-2,4-dienoate + H2O -> ? [Pseudomonas resinovorans, Janthinobacterium sp. J3, Pseudomonas resinovorans CA10]; 2-hydroxy-6-oxohepta-2,4-dienoic acid + H2O -> ? (0.38% of the activity with 2-hydroxy-6-oxo-6-phenylhexa-2,4-dienoate) [Pseudomonas resinovorans, Pseudomonas resinovorans CA10]; 2-hydroxy-6-oxohepta-2,4-dienoic acid + H2O -> ? (0.56% of the activity with 2-hydroxy-6-oxo-6-phenylhexa-2,4-dienoate) [Janthinobacterium sp. J3]; 2-hydroxymuconic semialdehyde + H2O -> ? (0.49% of the activity with 2-hydroxy-6-oxo-6-phenylhexa-2,4-dienoate) [Janthinobacterium sp. J3]; 2-hydroxymuconic semialdehyde + H2O -> ? (0.54% of the activity with 2-hydroxy-6-oxo-6-phenylhexa-2,4-dienoate) [Pseudomonas resinovorans, Pseudomonas resinovorans CA10]
KM: 0.00251 mM for 2-hydroxy-6-oxo-6-phenylhexa-2,4-dienoate (pH 7.5, 25°C) [Pseudomonas resinovorans]; 0.00273 mM for 2-hydroxy-6-oxo-6-phenylhexa-2,4-dienoate (pH 7.5, 25°C) [Janthinobacterium sp. J3]
kcat: 1.99 s-1 for 2-hydroxy-6-oxo-6-phenylhexa-2,4-dienoate (pH 7.5, 25°C) [Janthinobacterium sp. J3]; 2.14 s-1 for 2-hydroxy-6-oxo-6-phenylhexa-2,4-dienoate (pH 7.5, 25°C) [Pseudomonas resinovorans]
kcat/KM: 730 mM-1 s-1 for 2-hydroxy-6-oxo-6-phenylhexa-2,4-dienoate (pH 7.5, 25°C) [Janthinobacterium sp. J3]; 852 mM-1 s-1 for 2-hydroxy-6-oxo-6-phenylhexa-2,4-dienoate (pH 7.5, 25°C) [Pseudomonas resinovorans]
Subunits: dimer (2 * 33000, SDS-PAGE) [Pseudomonas resinovorans, Janthinobacterium sp. J3]
Molecular weight: 33000 Da (2 * 33000, SDS-PAGE) [Pseudomonas resinovorans, Janthinobacterium sp. J3]; 70000 Da (gel filtration) [Pseudomonas resinovorans, Janthinobacterium sp. J3]
Crystal structure: to 1.86 A resolution, space group I422. The subunit of ht-CarCJ3 is divided into two domains, i.e., the core domain with residues 15-144 and 209-282, and the lid domain with residues 145-208. The invisible 10 amino acid residues Ile146-Asn155 correspond to the helix alpha4, which is the putative first alpha-helix in the lid domain. Sidechains of the active-site residues, Ser114 and His261, are clearly shown in the electron density map [Janthinobacterium sp. J3]
Cloning: expression in Escherichia coli [Pseudomonas resinovorans, Janthinobacterium sp. J3]
Purification: recombinant enzyme [Janthinobacterium sp. J3]; recombinantv enzyme [Pseudomonas resinovorans]

Nojiri, H.; Taira, H.; Iwata, K.; Morii, K.; Nam, J.W.; Yoshida, T.; Habe, H.; Nakamura, S.; Shimizu, K.; Yamane, H.; Omori, T. Purification and characterization of meta-cleavage compound hydrolase from a carbazole degrader Pseudomonas resinovorans strain CA10 (2003), Biosci. Biotechnol. Biochem., 67, 36-45.
Organisms: Pseudomonas resinovorans, Pseudomonas resinovorans CA10
Substrates and products: 2-hydroxy-6-oxo-6-(2-aminophenyl)hexa-2,4-dienoate + H2O -> anthranilate + 2-hydroxypenta-2,4-dienoate [Pseudomonas resinovorans, Pseudomonas resinovorans CA10]; 2-hydroxy-6-oxo-6-(2-hydroxyphenyl)hexa-2,4-dienoate + H2O -> ? [Pseudomonas resinovorans, Pseudomonas resinovorans CA10]; 2-hydroxy-6-oxo-6-phenylhexa-2,4-dienoate + H2O -> ? [Pseudomonas resinovorans, Pseudomonas resinovorans CA10]; hydrolytic activity decreases in the substrate order of 2-hydroxy-6-oxo-6-(2-aminophenyl)hexa-2,4-dienoate, 2-hydroxy-6-oxo-6-phenylhexa-2,4-dienoate, 2-hydroxy-6-oxo-6-(2'-hydroxyphenyl)hexa-2,4-dienoate. Poor substrates: 2-hydroxy-6-oxohepta-2,4-dienoic acid, 2-hydroxymuconic semialdehyde [Pseudomonas resinovorans, Pseudomonas resinovorans CA10]
KM: 0.00251 mM for 2-hydroxy-6-oxo-6-phenylhexa-2,4-dienoate (pH 7.5, 25°C) [Pseudomonas resinovorans]
kcat: 2.1 s-1 for 2-hydroxy-6-oxo-6-phenylhexa-2,4-dienoate (pH 7.5, 25°C) [Pseudomonas resinovorans]
Specific activity: 3.84 µmol/min/mg (pH 7.5, 25°C) [Pseudomonas resinovorans]
Subunits: dimer (2 * 31000, SDS-PAGe, 2 * 31300, calculated) [Pseudomonas resinovorans]
Molecular weight: 31000 Da (2 * 31000, SDS-PAGe, 2 * 31300, calculated) [Pseudomonas resinovorans]; 31300 Da (2 * 31000, SDS-PAGe, 2 * 31300, calculated) [Pseudomonas resinovorans]; 70000 Da (gel filtration) [Pseudomonas resinovorans]
pH optimum: 7-7.5 [Pseudomonas resinovorans]
Thermal stability: 55 °C (10 min, 75% residual activity) [Pseudomonas resinovorans]; 65 °C (10 min, inactivation) [Pseudomonas resinovorans]
Cloning: expression in Escherichia coli [Pseudomonas resinovorans]
Purification: recombinant enzyme [Pseudomonas resinovorans]

Enzyme: EC 3.7.1.13: 2-hydroxy-6-oxo-6-(2-aminophenyl)hexa-2,4-dienoate hydrolase.
KEGG pathways: Microbial metabolism in diverse environments
MetaCyc pathways: carbazole degradation
Riddle 2003, Names used: HOPDA hydrolase [Pseudomonas sp.]
Habe 2003, Protein: carC (Q84II3) [Janthinobacterium sp. J3]
Habe 2003, Names used: CarC [Pseudomonas resinovorans, Janthinobacterium sp. J3]
Nojiri 2003, Protein: carC (Q9AQM4) [Pseudomonas resinovorans, Pseudomonas resinovorans CA10]